Reactions with no subsystem in Escherichia coli UMN026
Subsystem of iECUMN_1333, a genome-scale metabolic model of Escherichia coli UMN026. It holds 14 reactions and 12 genes.

1. 6 deoxy 5 ketofructose 1 phosphate synthase 2 (from fdp) (DKFPS2), EC 2.2.1.11
   D-Fructose 1,6-bisphosphate + Methylglyoxal => 6-deoxy-5-ketofructose 1-phosphate + Glyceraldehyde 3-phosphate  (cytosol)
   Genes: fbp2

2. Nicotinamide ribonucleotide phosphohydrolase (NMNHYD), EC 3.1.3.5, 3.1.3.-
   H2O + NMN => Phosphate + N Ribosylnicotinamide  (cytosol)
   Genes: ECUMN_4472

3. Glucosyltransferase III (LPS core synthesis) (GLCTR3)
   Glucosyl-galactosyl-glucosyl-inner core oligosaccharide lipid A + UDPglucose => Glucosyl-glucosyl-galactosyl-glucosyl-inner core oligosaccharide lipid A + H+ + UDP  (cytosol)
   Genes: rfaJ [ECUMN_4141]

4. Nicotinate D-ribonucleotide synthase (ATP) (NICRNS), EC 2.7.1.173
   ATP + Nicotinate D-ribonucleoside => ADP + H+ + Nicotinate D-ribonucleotide  (cytosol)
   Genes: ECUMN_4472

5. URFGTT, EC 2.1.1.163, 2.1.1.201
   2-Octaprenyl-6-methoxy-1,4-benzoquinone + S-Adenosyl-L-methionine => 2-Octaprenyl-3-methyl-6-methoxy-1,4-benzoquinone + S-Adenosyl-L-homocysteine + H+  (cytosol)
   Genes: ubiE [ECUMN_4359]

6. L-sorbosone dehydrogenase (SBDH)
   NADP+ + D-Sorbitol 6-phosphate => H+ + NADPH + Sorbose 1-phosphate  (cytosol)
   Genes: ECUMN_4548

7. Beta-fructofuranosidase (FFSD), EC 3.2.1.26
   H2O + Sucrose 6-phosphate => D-Fructose + D-Glucose 6-phosphate  (cytosol)
   Genes: cscA [ECUMN_2692]

8. Ribulose-5-P Synthetase (RU5PS)
   Formaldehyde + D-Ribulose 5-phosphate => Arabino-3-hexulose-6-P  (cytosol)
   Genes: ECUMN_2963

9. Arabino-3-hexulose-6-P Isomerase (AH6PI)
   Arabino-3-hexulose-6-P => D-Fructose 6-phosphate  (cytosol)
   Genes: ECUMN_2964

10. Raffinose hydrolyzing enzyme (RAFH), EC 3.2.1.26
   H2O + Raffinose C18H32O16 => D-Fructose + Melibiose  (cytosol)
   Genes: cscA [ECUMN_2692]

11. (S)-Malate:(acceptor) oxidoreductase (DMALRED), EC 1.1.5.4
   FAD + L-Malate => FADH2 + Oxaloacetate  (cytosol)
   Genes: mqo [ECUMN_2546]

12. S-adenosylmethione:2-demethylmenaquinone methyltransferase (AMMQT8_2)
   2-Demethylmenaquinone 8 + S-Adenosyl-L-methionine => S-Adenosyl-L-homocysteine + H+ + Menaquinone 8  (cytosol)
   Genes: ubiE [ECUMN_4359]

13. Aldose reductase (acetol) (ALR3)
   Acetol cytosol + H+ + NADPH => (S)-Propane-1,2-diol + NADP+  (cytosol)
   Genes: ECUMN_2348

14. 2,3-dehydroadipyl-CoA hydratase (DHACOAH), EC 4.2.1.17
   2,3-dehydroadipyl-CoA + H2O => (3S)-3-Hydroxyadipyl-CoA  (cytosol)
   Genes: fadB [ECUMN_4370] or fadJ